MNXR138243: Rxn12147

Reaction: 2d5kg c = D-2,3-Diketo 4-deoxy-epi-inositol + H2O
Not balanced or not checked.

The same reaction in each source database:
- BiGG DKDH (Rxn12147): H+ + 2d5kg c = H2O H2O + D-2,3-Diketo 4-deoxy-epi-inositol
